Altered expression of ARP2/3 complex signaling pathway genes in prefrontal layer 3 pyramidal cells in schizophrenia
Altered expression of ARP2/3 complex signaling pathway genes in prefrontal layer 3 pyramidal cells in schizophrenia. Dibyadeep Datta, et al. Am J Psychiatry. ;174(2):163-171. PMC5288270, F1

Panel A depicts nucleation promotion factors (NPFs) that regulate the activity of ARP2/3 complex in a healthy state. NPFs include Neural Wiskott-Aldrich syndrome (N-WASP) protein encoded by WASL, WASP family Verprolin-homologous (WAVE) proteins, cytoplasmic FMR1 interacting protein I (CYFIP1) and cortactin that act downstream of Rho GTPases such as CDC42 and RAC. Activation of the ARP2/3 complex by multiple nucleation promotion factors results in actin nucleation and polymerization to generate F-actin branched filaments from existing F-actin monomers. Arrows indicate activation. Panel B illustrates the molecular cascades of ARP2/3 complex dysregulation in schizophrenia. The marked decrement in mRNA levels for CYFIP1, cortactin and N-WASP and ARP2/3 complex subunits in DLPFC layer 3 pyramidal cells converge to decrease F-actin nucleation and polymerization required for spinogenesis contributing to spine deficits.
